# thiosulfate sulfurtransferase
EC 2.8.1.1
Class: Transferases > Transferring sulfur-containing groups > Sulfurtransferases
Systematic name: thiosulfate:cyanide sulfurtransferase
Also called: thiosulfate cyanide transsulfurase; thiosulfate thiotransferase; rhodanese; rhodanase

Reaction
thiosulfate + cyanide = sulfite + thiocyanate

Reactions in KEGG
Thiosulfate + Cyanide ion <=> Sulfite + Thiocyanate (R01931)

Substrates
thiosulfate; cyanide

Products
sulfite; thiocyanate

Pathways
Sulfur metabolism (map00920)
Metabolic pathways (map01100)
Microbial metabolism in diverse environments (map01120)

Comment
A few other sulfur compounds can act as donors.

Orthologs
thiosulfate/3-mercaptopyruvate sulfurtransferase (TST, MPST, K01011): human MPST, TST; budding yeast TUM1; Arabidopsis RDH2, MST1; E. coli sseA
thiosulfate sulfurtransferase (glpE, K02439): E. coli glpE
thiosulfate sulfurtransferase (pspE, K03972): E. coli pspE

History
EC 2.8.1.1 created 1961

References
Sorbo BH. Crystalline rhodanese. I. Purification and physicochemical examination. Acta Chem Scand 7:1129-1136 (1953)
Sorbo BH. Crystalline rhodanese. II. The enzyme catalyzed reaction. Acta Chem Scand 7:1137-1145 (1953)
WESTLEY J and GREEN JR. Crystalline beef kidney rhodanese. J Biol Chem 234:2325-6 (1959) PMID:13844173
